Caption: Reperfusion signalling pathways underlying ischaemic conditioning. The diagram provides a simplified scheme of some of the potential reperfusion signalling pathways linking ischaemic conditioning to the MPTP. These can be categorized into: (i) ‘Active MPTP inhibition’ (light blue shaded box): this includes those mechanistic pathways in which a signal transduction pathway has been implicated. This begins at the cardiomyocyte plasma membrane with the activation of the G‐protein coupled or cytokine receptor by autocoids such as adenosine, bradykinin or opioids, which result in the recruitment of complex signal transduction pathways many of which terminate on the mitochondria, and involve in some cases the translocation of protein kinases to the mitochondria. For the sake of clarity only the components of the RISK (PI3K‐Akt and MEK1/2‐Erk1/2), SAFE (JAK‐STAT) and the PKG pathways are shown on this diagram. These reperfusion salvage pathways have been shown to activate downstream mediators such as eNOS, GSK‐3β, HKII, PKC‐ε, the mitochondrial ATP‐dependent potassium channel (KATP), which then mediate the inhibitory effect on MPTP opening. (ii) ‘Passive MPTP inhibition’ (purple shaded box): this includes mechanisms that result in MPTP inhibition as an indirect effect of ischaemic conditioning on factors that are known to induce MPTP opening at the time of myocardial reperfusion such as attenuating detrimental ROS production, preserving ATP levels, delaying pH correction at reperfusion, and reducing mitochondrial calcium and phosphate overload. Clearly, these two categories are not mutually exclusive and there may overlap, for example, both PKG and PI3K‐Akt have been reported to influence intracellular calcium regulation by promoting the uptake of calcium via SERCA into the sarcoplasmic reticulum [modified from Hausenloy et al., ).
Paper: Role of the MPTP in conditioning the heart – translatability and mechanism. S‐B Ong, et al. Br J Pharmacol. 2015 Apr;172(8):2074-2084. PMC4386982, F1
Pathway figure: Reperfusion signalling pathways underlying ischaemic conditioning
